RHEA:47788: a cytidine in 28S rRNA + S-adenosyl-L-methionine = a 5-methylcytidine in 28S rRNA + S-adenosyl-L-homocysteine + H(+)

Left side:
- a cytidine in 28S rRNA: GENERIC:11915; reactive part CMP residue (CHEBI:82748)
- S-adenosyl-L-methionine [S-adenosyl-L-methionine zwitterion]: CHEBI:59789; formula C15H23N6O5S, charge 1; SMILES C[S+](CC[C@H]([NH3+])C(=O)[O-])C[C@H]1O[C@@H](n2cnc3c(N)ncnc32)[C@H](O)[C@@H]1O
Right side:
- a 5-methylcytidine in 28S rRNA: GENERIC:11916; reactive part 5-methylcytidine 5'-phosphate residue (CHEBI:74483)
- S-adenosyl-L-homocysteine [S-adenosyl-L-homocysteine zwitterion]: CHEBI:57856; formula C14H20N6O5S, charge 0; SMILES Nc1ncnc2c1ncn2[C@@H]1O[C@H](CSCC[C@H]([NH3+])C(=O)[O-])[C@@H](O)[C@H]1O
- H(+) [hydron]: CHEBI:15378; formula H, charge 1; SMILES [H+]
Reaction SMILES (left to right): *O[C@H]1[C@@H](O)[C@H](N2C=CC(N)=NC2=O)O[C@@H]1COP(*)(=O)[O-].C[S+](CC[C@H]([NH3+])C(=O)[O-])C[C@H]1O[C@@H](N2C=NC3=C2N=CN=C3N)[C@H](O)[C@@H]1O>>*O[C@H]1[C@@H](O)[C@H](N2C=C(C)C(N)=NC2=O)O[C@@H]1COP(*)(=O)[O-].NC1=NC=NC2=C1N=CN2[C@@H]1O[C@H](CSCC[C@H]([NH3+])C(=O)[O-])[C@@H](O)[C@H]1O.[H+]
Status: approved, chemically balanced.
Specific form of: a cytidine in rRNA + S-adenosyl-L-methionine = a 5-methylcytidine in rRNA + S-adenosyl-L-homocysteine + H(+) (RHEA:61484)
General form of 2 reaction(s):
- cytidine(3782) in 28S rRNA + S-adenosyl-L-methionine = 5-methylcytidine(3782) in 28S rRNA + S-adenosyl-L-homocysteine + H(+) (RHEA:47784)
- cytidine(4447) in 28S rRNA + S-adenosyl-L-methionine = 5-methylcytidine(4447) in 28S rRNA + S-adenosyl-L-homocysteine + H(+) (RHEA:47792)

Enzymes curated in Swiss-Prot (3 proteins, 2 organisms):
- Drosophila melanogaster (Fruit fly): Nsun5, 28S rRNA (cytosine-C(5))-methyltransferase (Q9VDZ4; physiological direction left-to-right; by similarity)
- Mus musculus (Mouse): Nsun5, 28S rRNA (cytosine-C(5))-methyltransferase (Q8K4F6; physiological direction left-to-right; curator inference; PMID:31722427); Nop2, 28S rRNA (cytosine-C(5))-methyltransferase (Q922K7; by similarity)

Literature: PMID:31722427
